Drug: Angiotensin II (USAN)
KEGG drug D02014
Also called: Angiotensin II (human type) (JAN); Delivert (TN)

## Properties
- Formula: C50H71N13O12
- Exact mass: 1045.5345
- Mol weight: 1046.18
- Type: Peptide
- Sequence: Asp Arg Val Tyr Ile His Pro Phe

## Efficacy
- Antihypotensive, Vasoconstrictor, Angiotensin II receptor agonist

## Targets
- AGTR1
- AGTR2

## Pathways of the targets
- Calcium signaling pathway (hsa04020)
- Neuroactive ligand-receptor interaction (hsa04080)
- Adrenergic signaling in cardiomyocytes (hsa04261)
- Vascular smooth muscle contraction (hsa04270)
- Renin-angiotensin system (hsa04614)
- Renin secretion (hsa04924)

## Classification
- Anatomical Therapeutic Chemical (ATC) classification > C CARDIOVASCULAR SYSTEM > C01 CARDIAC THERAPY > C01C CARDIAC STIMULANTS EXCL. CARDIAC GLYCOSIDES > C01CX Other cardiac stimulants > C01CX09 Angiotensin II
- Target-based classification of drugs > G Protein-coupled receptors > Rhodopsin family > Angiotensin > AGTR1
- Target-based classification of drugs > G Protein-coupled receptors > Rhodopsin family > Angiotensin > AGTR2

## Comment
- Angiotensin analog
- Treatment of catecholamine-resistant hypotension (CRH)
- ATC code: C01CX09

## Cross-references
- CAS: 4474-91-3
- PubChem: 7849076
- LigandBox: D02014
- J-GLOBAL: J38.547F
